Chorismate biosynthesis in Salmonella typhimurium (strain LT2 / SGSC1412 / ATCC 700720)

Class: Metabolic intermediate biosynthesis

Sub-pathway: chorismate from D-erythrose 4-phosphate and phosphoenolpyruvate
Step 1 of 7: Phospho-2-dehydro-3-deoxyheptonate aldolase, Tyr-sensitive, gene aroF (STM2670), UniProt P0A1B5, EC 2.5.1.54
  D-erythrose 4-phosphate + phosphoenolpyruvate + H2O = 7-phospho-2-dehydro-3-deoxy-D-arabino-heptonate + phosphate [RHEA:14717]
  Location: Cytoplasm
Step 1 of 7: Phospho-2-dehydro-3-deoxyheptonate aldolase, Trp-sensitive, gene aroH (STM1347), UniProt Q8ZPS4, EC 2.5.1.54
  D-erythrose 4-phosphate + phosphoenolpyruvate + H2O = 7-phospho-2-dehydro-3-deoxy-D-arabino-heptonate + phosphate [RHEA:14717]
  Location: Cytoplasm
Step 2 of 7: 3-dehydroquinate synthase, gene aroB (STM3486), UniProt P77980, EC 4.2.3.4
  7-phospho-2-dehydro-3-deoxy-D-arabino-heptonate = 3-dehydroquinate + phosphate [RHEA:21968]
  Cofactors: NAD(+), Co(2+), Zn(2+)
  Location: Cytoplasm
  Function: Catalyzes the conversion of 3-deoxy-D-arabino-heptulosonate 7-phosphate (DAHP) to dehydroquinate (DHQ).
  Evidence for the pathway: by sequence model
Step 3 of 7: 3-dehydroquinate dehydratase, gene aroD (STM1358), UniProt P58687, EC 4.2.1.10
  3-dehydroquinate = 3-dehydroshikimate + H2O [RHEA:21096] PMID:21087925, PMID:21291284, PMID:23341204, PMID:24957267
  Regulation: Inhibited by (2R)-2-methyl-3-dehydroquinic acid.
  Function: Involved in the third step of the chorismate pathway, which leads to the biosynthesis of aromatic amino acids. Catalyzes the cis-dehydration of 3-dehydroquinate (DHQ) and introduces the first double bond of the aromatic ring to yield 3-dehydroshikimate. The reaction involves the formation of an imine intermediate between the keto group of 3-dehydroquinate and the epsilon-amino group of a Lys-170 at the active site.
  Evidence for the pathway: by sequence model
Step 4 of 7: Shikimate dehydrogenase (NADP(+)), gene aroE (STM3401), UniProt Q8ZLN1, EC 1.1.1.25
  shikimate + NADP(+) = 3-dehydroshikimate + NADPH + H(+) [RHEA:17737]
  Evidence for the pathway: by sequence model
Step 4 of 7: Quinate/shikimate dehydrogenase, gene ydiB (STM1359), UniProt Q8ZPR4, EC 1.1.1.282
  L-quinate + NAD(+) = 3-dehydroquinate + NADH + H(+) [RHEA:22364]
  L-quinate + NADP(+) = 3-dehydroquinate + NADPH + H(+) [RHEA:18425]
  shikimate + NADP(+) = 3-dehydroshikimate + NADPH + H(+) [RHEA:17737]
  shikimate + NAD(+) = 3-dehydroshikimate + NADH + H(+) [RHEA:17741]
  Evidence for the pathway: by sequence model
Step 5 of 7: Shikimate kinase 1, gene aroK (STM3487), UniProt P63601, EC 2.7.1.71
  shikimate + ATP = 3-phosphoshikimate + ADP + H(+) [RHEA:13121]
  Cofactors: Mg(2+)
  Location: Cytoplasm
  Function: Catalyzes the specific phosphorylation of the 3-hydroxyl group of shikimic acid using ATP as a cosubstrate.
  Evidence for the pathway: by sequence model
Step 5 of 7: Shikimate kinase 2, gene aroL (STM0388), UniProt P63603, EC 2.7.1.71
  shikimate + ATP = 3-phosphoshikimate + ADP + H(+) [RHEA:13121]
  Cofactors: Mg(2+)
  Location: Cytoplasm
  Function: Catalyzes the specific phosphorylation of the 3-hydroxyl group of shikimic acid using ATP as a cosubstrate.
  Evidence for the pathway: by sequence model
Step 6 of 7: 3-phosphoshikimate 1-carboxyvinyltransferase, gene aroA (STM0978), UniProt P07637, EC 2.5.1.19
  3-phosphoshikimate + phosphoenolpyruvate => 5-O-(1-carboxyvinyl)-3-phosphoshikimate + phosphate [RHEA:21256]
  Location: Cytoplasm
  Evidence for the pathway: by sequence model
Step 7 of 7: Chorismate synthase, gene aroC (STM2384), UniProt P58729, EC 4.2.3.5
  5-O-(1-carboxyvinyl)-3-phosphoshikimate = chorismate + phosphate [RHEA:21020]
  Cofactors: FMNH2
  Evidence for the pathway: by sequence model
